Mechanisms for the development of nonalcoholic fatty liver disease (NAFLD) despite hepatic insulin resistance
Mechanisms of Insulin Action and Insulin Resistance. Max C. Petersen, et al. Physiol Rev. 2018 Oct 1;98(4):2133-2223. PMC6170977, F9

Mechanisms for the development of nonalcoholic fatty liver disease (NAFLD) despite hepatic insulin resistance. A: insulin normally activates de novo lipogenesis through sterol regulatory element binding protein 1c (SREBP-1c). B: the seemingly paradoxical coexistence of NAFLD and hepatic insulin resistance has spawned the hypothesis of selective hepatic insulin resistance, wherein insulin activation of lipogenesis is preserved despite impaired insulin regulation of glucose metabolism. However, hepatic de novo lipogenesis has multiple inputs, including ChREBP and mTORC1/SREBP-1c, both of which are activated in states of chronic overnutrition. Additionally, the primary pathway for hepatic triglyceride synthesis is re-esterification of preformed fatty acids, which are readily available in states of chronic overnutrition owing both to dietary supply and to adipose insulin resistance. Even if insulin receptor (INSR) activation of SREBP-1c is impaired by hepatic insulin resistance, these other inputs are likely capable of supporting the lipogenic fluxes that lead to NAFLD. NEFA, nonesterified fatty acid; WAT, white adipose tissue.

Candidate Homo sapiens genes, from OCR of the figure and alias matching: SREBF1, INSR, RPTOR, NUCB2, MTOR, MLXIPL
